Type: complex
Organism: Homo sapiens

Curated causal relations that act on it:
1. NF90-NF45 (complex: ILF2, ILF3) up-regulates the activity of [this complex] by binding.
  Evidence (PMID 9442054; in vitro): These proteins are NF90 and NF45, which are the 90- and 45-kDa subunits of a protein known to bind specifically to the antigen receptor response element of the interleukin 2 promoter, and the alpha, beta, and gamma subunits of eukaryotic translation initiation factor eIF-2. We also show that NF90, NF45, and eIF-2 beta are substrates for [this complex] in vitro. In addition, recombinant NF90 promotes formation of a complex between DNA-PKcs, Ku, and DNA, and antibodies to recombinant NF90 or recombinant NF45 immunoprecipitate DNA-PKcs in vitro. Together, our data suggest that NF90, in complex with NF45, interacts with DNA-PKcs and Ku on DNA and that NF90 and NF45 may be important for the function of [this complex].
2. XRCC4 (DNA repair protein XRCC4) up-regulates the activity of [this complex] by binding.
  Evidence (PMID 26774286; Homo sapiens, MiaPaCa-2 cell): In response to ionizing radiation, ATM phosphorylates FBXW7 at serine 26 to recruit it to DNA double-strand break (DSB) sites, whereas activated DNA-PKcs phosphorylates XRCC4 at serines 325/326, which promotes binding of XRCC4 to FBXW7. SCF(FBXW7) E3 ligase then promotes polyubiquitylation of XRCC4 at lysine 296 via lysine 63 linkage for enhanced association with the Ku70/80 complex to facilitate NHEJ repair.
3. PRKDC (DNA-dependent protein kinase catalytic subunit) is a component of [this complex].
  Evidence (PMID 17308091; Homo sapiens): Complexes formed by interactions between Ku70, Ku80, and DNA-PKcs were well-established
4. XRCC5 (DNA repair protein Ku80) is a component of [this complex].
  Evidence (PMID 17308091; Homo sapiens, SK-BR-3 cell): complexes formed by interactions between Ku70, Ku80, and DNA-PKcs were well-established
5. XRCC6 (DNA repair protein Ku70) is a component of [this complex].
  Evidence (PMID 17308091; Homo sapiens, SK-BR-3 cell): complexes formed by interactions between Ku70, Ku80, and DNA-PKcs were well-established

Regulated entity: DNA-PK
Identifier: SIGNOR-C107
Members: XRCC6, XRCC5, PRKDC